Pathway figure: NMD and apoptosis have a complex regulatory relationship I
Paper: Stress and the nonsense-mediated RNA decay pathway. Alexandra E Goetz, et al. Cell Mol Life Sci. ;74(19):3509-3531. PMC5683946, F6
Text mining of the figure suggests these Homo sapiens genes: GADD45A, GAS5, UPF1, SGK1, UNK, MAX, ATF2

Caption: NMD and apoptosis have a complex regulatory relationship I. NMD provides protection from apoptosis-inducing agents, including chemotherapeutic drugs. Evidence suggests that NMD achieves this through its targeting of Gas5 and Gadd45 RNAs, both of which promote apoptosis signaling. Not only does NMD regulate apoptosis, but apoptosis-inducing agents can impact NMD. In the example depicted, chemotherapeutic agents trigger cleavage of the NMD factor, UPF1, which downregulates NMD.
